A drug

## Properties
  Formula: C17H18F3NO. HCl
  Exact mass: 345.1107
  Mol weight: 345.78

## Efficacy
  Antidepressant, Selective serotonin reuptake inhibitor (SSRI)

## Diseases
  Major depressive disorder
  Obsessive compulsive disorder
  Bulimia nervosa
  Panic disorder
  Bipolar I disorder

## Targets
  SLC6A4 (HTT)

## Pathways of the targets
  Serotonergic synapse (hsa04726)

## Metabolism
  Enzyme: CYP2C9, CYP2D6

## Interactions
  CYP inhibition: CYP2C19, CYP2D6, CYP3A
  Transporter inhibition: ABCB1

## Class
  Neuropsychiatric agent
  DG01659  Selective serotonin reuptake inhibitor (SSRI)
  Metabolizing enzyme substrate
  DG01642  CYP2C9 substrate
  DG01644  CYP2D6 substrate
  Metabolizing enzyme inhibitor
  DG01933  CYP2C19 inhibitor
  DG01645  CYP2D6 inhibitor
  DG02852  CYP3A/CYP3A4 inhibitor
  Transporter inhibitor
  DG01622  ABCB1 inhibitor

Name of this drug: Fluoxetine hydrochloride (JAN/USP)
KEGG drug D00823
Also called: Prozac (TN); Sarafem (TN)

## Products
  FLUOXETINE (A-S Medication Solutions), FLUOXETINE (A-S Medication Solutions), FLUOXETINE (A-S Medication Solutions), FLUOXETINE (A-S Medication Solutions), FLUOXETINE (A-S Medication Solutions), FLUOXETINE (A-S Medication Solutions), FLUOXETINE (A-S Medication Solutions), FLUOXETINE (A-S Medication Solutions), FLUOXETINE (A-S Medication Solutions), FLUOXETINE (A-S Medication Solutions), FLUOXETINE (A-S Medication Solutions), FLUOXETINE (A-S Medication Solutions), FLUOXETINE (A-S Medication Solutions), FLUOXETINE (A-S Medication Solutions), FLUOXETINE (Advanced Rx Pharmacy of Tennessee), FLUOXETINE (Alembic Pharmaceuticals Limited), FLUOXETINE (Alembic Pharmaceuticals), FLUOXETINE (Alembic Pharmaceuticals), FLUOXETINE (American Health Packaging), FLUOXETINE (American Health Packaging), FLUOXETINE (Aphena Pharma Solutions - Tennessee), FLUOXETINE (Aurobindo Pharma Limited), FLUOXETINE (Aurobindo Pharma Limited), FLUOXETINE (Aurobindo Pharma Limited), FLUOXETINE (Aurobindo Pharma Limited), FLUOXETINE (Aurobindo Pharma Limited), FLUOXETINE (AvKARE), FLUOXETINE (AvKARE), FLUOXETINE (BluePoint Laboratories), FLUOXETINE (BluePoint Laboratories), FLUOXETINE (Bryant Ranch Prepack), FLUOXETINE (Bryant Ranch Prepack), FLUOXETINE (Bryant Ranch Prepack), FLUOXETINE (Bryant Ranch Prepack), FLUOXETINE (Bryant Ranch Prepack), FLUOXETINE (Bryant Ranch Prepack), FLUOXETINE (Bryant Ranch Prepack), FLUOXETINE (Bryant Ranch Prepack), FLUOXETINE (Bryant Ranch Prepack), FLUOXETINE (Bryant Ranch Prepack), FLUOXETINE (Bryant Ranch Prepack), FLUOXETINE (Bryant Ranch Prepack), FLUOXETINE (Bryant Ranch Prepack), FLUOXETINE (Bryant Ranch Prepack), FLUOXETINE (Bryant Ranch Prepack), FLUOXETINE (Bryant Ranch Prepack), FLUOXETINE (Cadila Pharmaceuticals Limited), FLUOXETINE (Calvin Scott &), FLUOXETINE (Calvin Scott &), FLUOXETINE (Cardinal Health 107), FLUOXETINE (Chartwell RX), FLUOXETINE (Coupler LLC), FLUOXETINE (Coupler LLC), FLUOXETINE (CouplerLLC), FLUOXETINE (DIRECT RX), FLUOXETINE (Dr.Reddy's Laboratories Limited), FLUOXETINE (Dr.Reddy's Laboratories), FLUOXETINE (Endo USA), FLUOXETINE (Heritage Pharmaceuticals Inc. d/b/a Avet Pharmaceuticals), FLUOXETINE (Lannett Company), FLUOXETINE (Legacy Pharmaceutical Packaging), FLUOXETINE (MARKSANS PHARMA LIMITED), FLUOXETINE (Major Pharmaceuticals), FLUOXETINE (Medsource Pharmaceuticals), FLUOXETINE (Micro Labs Limited), FLUOXETINE (Modavar Pharmaceuticals LLC), FLUOXETINE (NCS HealthCare of KY), FLUOXETINE (NCS HealthCare of KY), FLUOXETINE (NIVAGEN PHARMACEUTICALS), FLUOXETINE (NorthStar Rx LLC), FLUOXETINE (NorthStar Rx LLC), FLUOXETINE (NorthStar Rx LLC), FLUOXETINE (Northwind Pharmaceuticals), FLUOXETINE (Northwind Pharmaceuticals), FLUOXETINE (Northwind Pharmaceuticals), FLUOXETINE (Northwind Pharmaceuticals), FLUOXETINE (Northwind Pharmaceuticals), FLUOXETINE (Northwind Pharmaceuticals), FLUOXETINE (Nostrum Laboratories), FLUOXETINE (NuCare Pharmaceuticals), FLUOXETINE (NuCare Pharmaceuticals), FLUOXETINE (NuCare Pharmaceuticals), FLUOXETINE (NuCare Pharmaceuticals), FLUOXETINE (NuCare Pharmaceuticals), FLUOXETINE (NuCare Pharmaceuticals), FLUOXETINE (NuCare Pharmaceuticals), FLUOXETINE (PAI Holdings), FLUOXETINE (PD-Rx Pharmaceuticals), FLUOXETINE (PD-Rx Pharmaceuticals), FLUOXETINE (PD-Rx Pharmaceuticals), FLUOXETINE (PD-Rx Pharmaceuticals), FLUOXETINE (Preferred Pharmaceuticals), FLUOXETINE (Preferred Pharmaceuticals), FLUOXETINE (Preferred Pharmaceuticals), FLUOXETINE (Preferred Pharmaceuticals), FLUOXETINE (Proficient Rx LP), FLUOXETINE (Proficient Rx LP), FLUOXETINE (Proficient Rx LP), FLUOXETINE (Proficient Rx LP), FLUOXETINE (Proficient Rx LP), FLUOXETINE (Proficient Rx LP), FLUOXETINE (Proficient Rx LP), FLUOXETINE (Proficient Rx LP), FLUOXETINE (QPharma), FLUOXETINE (QPharma), FLUOXETINE (QUALLENT PHARMACEUTICALS HEALTH LLC), FLUOXETINE (Quality Care Products), FLUOXETINE (RADHA PHARMACEUTICALS), FLUOXETINE (REMEDYREPACK), FLUOXETINE (REMEDYREPACK), FLUOXETINE (REMEDYREPACK), FLUOXETINE (REMEDYREPACK), FLUOXETINE (REMEDYREPACK), FLUOXETINE (REMEDYREPACK), FLUOXETINE (REMEDYREPACK), FLUOXETINE (REMEDYREPACK), FLUOXETINE (REMEDYREPACK), FLUOXETINE (REMEDYREPACK), FLUOXETINE (RedPharm Drug), FLUOXETINE (RedPharm Drug), FLUOXETINE (Redpharm Drug), FLUOXETINE (Saptalis Pharmaceuticals), FLUOXETINE (ScieGen Pharmaceuticals), FLUOXETINE (ScieGen Pharmaceuticals), FLUOXETINE (ScieGen Pharmaceuticals), FLUOXETINE (ScieGen Pharmaceuticals), FLUOXETINE (St. Mary's Medical Park Pharmacy), FLUOXETINE (Strides Pharma Science Limited), FLUOXETINE (TIME CAP LABORATORIES), FLUOXETINE (Teva Pharmaceuticals USA), FLUOXETINE (Teva Pharmaceuticals USA), FLUOXETINE (Torrent Pharmaceuticals Limited), FLUOXETINE (Vensun Pharmaceuticals), FLUOXETINE (Westminster Pharmaceuticals), FLUOXETINE HCL (Direct_Rx), FLUOXETINE HCL (Strides Pharma Science Limited), FLUOXETINE HYDROCHLORIDE (ANI Pharmaceuticals), FLUOXETINE HYDROCHLORIDE (Alembic Pharmaceuticals Limited), FLUOXETINE HYDROCHLORIDE (Bryant Ranch Prepack), FLUOXETINE HYDROCHLORIDE (Bryant Ranch Prepack), FLUOXETINE HYDROCHLORIDE (Bryant Ranch Prepack), FLUOXETINE HYDROCHLORIDE (Bryant Ranch Prepack), FLUOXETINE HYDROCHLORIDE (Bryant Ranch Prepack), FLUOXETINE HYDROCHLORIDE (Bryant Ranch Prepack), FLUOXETINE HYDROCHLORIDE (Bryant Ranch Prepack), FLUOXETINE HYDROCHLORIDE (Bryant Ranch Prepack), FLUOXETINE HYDROCHLORIDE (Dr. Reddy's Laboratories), FLUOXETINE HYDROCHLORIDE (Dr.Reddy's Laboratories Limited), FLUOXETINE HYDROCHLORIDE (Endo USA), FLUOXETINE HYDROCHLORIDE (Lupin Pharmaceuticals), FLUOXETINE HYDROCHLORIDE (Lupin Pharmaceuticals), FLUOXETINE HYDROCHLORIDE (NorthStar Rx LLC), FLUOXETINE HYDROCHLORIDE (REMEDYREPACK), FLUOXETINE HYDROCHLORIDE (Taro Pharmaceuticals U.S.A.), FLUOXETINE HYDROCHLORIDE (Upsher-Smith Laboratories)

## Classification
  Anatomical Therapeutic Chemical (ATC) classification > N NERVOUS SYSTEM > N06 PSYCHOANALEPTICS > N06A ANTIDEPRESSANTS > N06AB Selective serotonin reuptake inhibitors > N06AB03 Fluoxetine
  USP drug classification > Antidepressants > SSRIs/SNRIs (Selective Serotonin Reuptake Inhibitors/Serotonin and Norepinephrine Reuptake Inhibitors) > Fluoxetine
  Drug groups > Neuropsychiatric agent > DG01659  Selective serotonin reuptake inhibitor (SSRI) > DG00942  Fluoxetine
  Drug groups > Metabolizing enzyme substrate > DG01642  CYP2C9 substrate > DG00942  Fluoxetine
  Drug groups > Metabolizing enzyme substrate > DG01644  CYP2D6 substrate > DG00942  Fluoxetine
  Drug groups > Metabolizing enzyme inhibitor > DG01933  CYP2C19 inhibitor > DG00942  Fluoxetine
  Drug groups > Metabolizing enzyme inhibitor > DG01645  CYP2D6 inhibitor > DG00942  Fluoxetine
  Drug groups > Metabolizing enzyme inhibitor > DG02852  CYP3A/CYP3A4 inhibitor > DG00942  Fluoxetine
  Drug groups > Transporter inhibitor > DG01622  ABCB1 inhibitor > DG00942  Fluoxetine
  Drug classes > Neuropsychiatric agent > DG01659  Selective serotonin reuptake inhibitor (SSRI)
  Target-based classification of drugs > Transporters > Solute carrier family > SLC6 > SLC6A4 (HTT)
  Drug metabolizing enzymes and transporters [br08309.html] > Drug metabolizing enzymes
  Drug metabolizing enzymes and transporters [br08309.html] > Drug transporters
  Pharmacogenomic biomarkers [br08341.html] > Polymorphisms and mutations affecting drug response

## Comment
  Ttreatment of premenstrual dysphoric disorder
  ATC code: N06AB03
  Chemical structure group: DG00942
  Product (DG00942): D00823<US>
  Product (mixture): D10206<US>

## Cross-references
  CAS: 56296-78-7
  PubChem: 7847888
  ChEBI: 5119
  LigandBox: D00823
  NIKKAJI: J300.115F
